Category: Brain Stem Neoplasms, Primary
Organism: Homo sapiens
Source: DisGeNet, disease

Members (4):
1. CDK4, CDK6, CDKN2A, PPM1D